MNXR163643: ferredoxin:dinitrogen oxidoreductase (ATP-hydrolysing, vanadium-dependent)

Reaction: 3 H2 (MNXM1108018) + 12 an oxidized ferredoxin [iron-sulfur] cluster (MNXM178) + 26 H(+) (MNXM1) + 40 ADP (MNXM40333) + 2 NH4(+) (MNXM729302) + 40 phosphate (MNXM9) = 12 a reduced ferredoxin [iron-sulfur] cluster (MNXM169) + 40 ATP (MNXM3) + N2 (MNXM51036) + 40 H2O (WATER)
Mass and charge balanced.
Compounds:
- H2 (MNXM1108018; chebi:18276), H2, charge 0, SMILES [H][H]
- an oxidized ferredoxin [iron-sulfur] cluster (MNXM178; metacycM:Oxidized-ferredoxins), Fe2S2*8, charge 2, SMILES [*][*][Fe+3]1([*][*])[S-2][Fe+3]([*][*])([*][*])[S-2]1
- H(+) (MNXM1; mnx:PROTON), H, charge 1, SMILES [H+]
- ADP (MNXM40333; chebi:456216), C10H12N5O10P2, charge -3, SMILES NC1=NC=NC2=C1N=CN2[C@@H]1O[C@H](COP(=O)([O-])OP(=O)([O-])[O-])[C@@H](O)[C@H]1O
- NH4(+) (MNXM729302; chebi:28938), H4N, charge 1, SMILES [H][N+]([H])([H])[H]
- phosphate (MNXM9; chebi:43474), HO4P, charge -2, SMILES [H]OP(=O)([O-])[O-]
- a reduced ferredoxin [iron-sulfur] cluster (MNXM169; metacycM:Reduced-ferredoxins), Fe2S2*8, charge 1, SMILES [*][*][Fe+2]1([*][*])[S-2][Fe+3]([*][*])([*][*])[S-2]1
- ATP (MNXM3; chebi:30616), C10H12N5O13P3, charge -4, SMILES NC1=NC=NC2=C1N=CN2[C@@H]1O[C@H](COP(=O)([O-])OP(=O)([O-])OP(=O)([O-])[O-])[C@@H](O)[C@H]1O
- N2 (MNXM51036; chebi:17997), N2, charge 0, SMILES N#N
- H2O (WATER; mnx:WATER), H2O, charge 0, SMILES [H]O[H]
EC numbers: 1.18.6.2 (vanadium-dependent nitrogenase)

The same reaction in each source database:
- KEGG R12084 (ferredoxin:dinitrogen oxidoreductase (ATP-hydrolysing, vanadium-dependent)): 12 Reduced ferredoxin + 12 H+ + Nitrogen + 40 ATP + 40 H2O <=> 12 Oxidized ferredoxin + 3 Hydrogen + 2 Ammonia + 40 ADP + 40 Orthophosphate
- MetaCyc RXN-19345: 12 a reduced ferredoxin [iron-sulfur] cluster + N2 + 40 ATP + 40 H2O => 12 an oxidized ferredoxin [iron-sulfur] cluster + 3 H2 + 2 ammonia + 40 ADP + 40 phosphate + 28 H+
